A KEGG ortholog group

Reactions catalysed
  (S)-5-Amino-3-oxohexanoic acid + Acetyl-CoA <=> L-3-Aminobutyryl-CoA + Acetoacetate (R10564)

Pathways
  Lysine degradation (map00310)
  Metabolic pathways (map01100)

Functional classification
  Enzymes > 2. Transferases > 2.3  Acyltransferases > 2.3.1  Transferring groups other than aminoacyl groups > 2.3.1.247  (5S)-5-amino-3-oxohexanoate:acetyl-CoA ethylamine transferase

The ortholog described above: 3-keto-5-aminohexanoate cleavage enzyme
KEGG ortholog K18013
Symbol: kce
EC: 2.3.1.247

Genes in model organisms
  Mycobacterium tuberculosis H37Rv: Rv1718

Cross-references
  COG: COG3246
  GO: 0043720

References
  Kreimeyer A et al. Identification of the last unknown genes in the fermentation pathway of lysine. J Biol Chem 282:7191-7 (2007) doi:10.1074/jbc.M609829200
